12oxoLTB5 signalling
Organism: Mus musculus
Source: CellChatDB v2

Ligand -> receptor pairs (+ joins subunits):
- 12oxoLTB4 (made or released through Ptgr1) -> Ltb4r2 (non-protein signaling; PMID 33037400)

Ligand-side genes: Ptgr1 (Prostaglandin reductase 1)
Receptor genes: Ltb4r2 (Leukotriene B4 receptor 2)